MNXR185017: reaction in the MetaNetX namespace

Reaction: diphosphate + AMP = L-threonine + ATP + ACP
Not balanced or not checked.
Compounds:
- diphosphate (MNXM11; chebi:33019), HO7P2, charge -3, SMILES [H]OP(=O)([O-])OP(=O)([O-])[O-]
- AMP (MNXM728294; chebi:456215), C10H12N5O7P, charge -2, SMILES NC1=NC=NC2=C1N=CN2[C@@H]1O[C@H](COP(=O)([O-])[O-])[C@@H](O)[C@H]1O
- L-threonine (MNXM142; chebi:57926), C4H9NO3, charge 0, SMILES C[C@@H](O)[C@H]([NH3+])C(=O)[O-]
- ATP (MNXM3; chebi:30616), C10H12N5O13P3, charge -4, SMILES NC1=NC=NC2=C1N=CN2[C@@H]1O[C@H](COP(=O)([O-])OP(=O)([O-])OP(=O)([O-])[O-])[C@@H](O)[C@H]1O
- ACP (MNXM740696; seedM:cpd11493)

The same reaction in each source database:
- ModelSEED rxn43204: ATP + L-Threonine + ACP = PPi + AMP
